Curated chemical-gene interactions, Comparative Toxicogenomics Database
Organism: Mus musculus

The compound results in decreased activity of protein:
- Nlrp3 (PMID 31070765)

The compound results in decreased expression of protein:
- Nlrp3 (PMID 39134127)

Interactions in context:
- the compound inhibits the reaction [[Lipopolysaccharides co-treated with bavachinin] results in increased expression of ADGRE1 protein] (PMID 38969277)
- the compound inhibits the reaction [Acrylamide results in increased expression of CASP1 protein] (PMID 31073625, 32014472)
- the compound inhibits the reaction [Aluminum Chloride results in increased expression of CASP1 protein] (PMID 36354081)
- the compound inhibits the reaction [bosutinib results in increased activity of and results in increased cleavage of CASP1 protein] (PMID 39134127)
- the compound inhibits the reaction [bosutinib results in increased expression of CASP1 mRNA] (PMID 39134127)
- the compound inhibits the reaction [cyanoginosin LR results in increased expression of and results in increased cleavage of CASP1 protein] (PMID 33078829)
- the compound inhibits the reaction [Imatinib Mesylate results in increased activity of and results in increased cleavage of CASP1 protein] (PMID 39134127)
- the compound inhibits the reaction [Imatinib Mesylate results in increased expression of CASP1 mRNA] (PMID 39134127)
- the compound inhibits the reaction [Isoflurane results in increased cleavage of CASP1 protein] (PMID 35187972)
- the compound inhibits the reaction [[lead acetate results in increased abundance of Lead] which results in increased expression of and results in increased cleavage of CASP1 protein] (PMID 36308466)
- the compound inhibits the reaction [[lipopolysaccharide, Escherichia coli O111 B4 co-treated with Adenosine Triphosphate] results in increased expression of CASP1 protein modified form] (PMID 32721574)
- the compound inhibits the reaction [[Lipopolysaccharides co-treated with Adenosine Triphosphate] results in increased cleavage of CASP1 protein] (PMID 36088791)
- the compound inhibits the reaction [[Lipopolysaccharides results in increased susceptibility to bavachinin] which results in increased activity of and results in increased cleavage of CASP1 protein] (PMID 38969277)
- the compound inhibits the reaction [Particulate Matter results in increased expression of CASP1 protein] (PMID 32996690)
- the compound inhibits the reaction [ponatinib results in increased activity of and results in increased cleavage of CASP1 protein] (PMID 39134127)
- the compound inhibits the reaction [ponatinib results in increased expression of CASP1 mRNA] (PMID 39134127)
- the compound inhibits the reaction [Toluene 2,4-Diisocyanate results in increased expression of CASP1 protein] (PMID 31070765)
- the compound inhibits the reaction [Coal Ash results in increased secretion of CCL2 protein] (PMID 38000727)
- the compound inhibits the reaction [[cyanoginosin LR co-treated with LCN2 protein] results in decreased expression of CLDN5 protein] (PMID 34416350)
- the compound inhibits the reaction [[Lipopolysaccharides co-treated with bavachinin] results in increased expression of GPT protein] (PMID 38969277)
- the compound inhibits the reaction [Aluminum Chloride results in increased expression of GSDMD protein] (PMID 36354081)
- the compound inhibits the reaction [bosutinib results in increased expression of GSDMD mRNA] (PMID 39134127)
- the compound inhibits the reaction [bosutinib results in increased expression of GSDMD protein] (PMID 39134127)
- the compound inhibits the reaction [Imatinib Mesylate results in increased expression of GSDMD mRNA] (PMID 39134127)
- the compound inhibits the reaction [Imatinib Mesylate results in increased expression of GSDMD protein] (PMID 39134127)
- the compound inhibits the reaction [ponatinib results in increased expression of GSDMD mRNA] (PMID 39134127)
- the compound inhibits the reaction [ponatinib results in increased expression of GSDMD protein] (PMID 39134127)
- the compound inhibits the reaction [Acrylamide results in increased expression of IL18 protein] (PMID 31073625, 32014472)
- the compound inhibits the reaction [Isoflurane results in increased expression of IL18 protein] (PMID 35187972)
- the compound inhibits the reaction [[Lipopolysaccharides co-treated with Adenosine Triphosphate] results in increased expression of and results in increased secretion of IL18 protein] (PMID 36088791)
- the compound inhibits the reaction [Particulate Matter results in increased expression of and results in increased cleavage of IL18 protein] (PMID 32996690)
- the compound inhibits the reaction [Toluene 2,4-Diisocyanate results in increased expression of IL18 protein] (PMID 31070765)
- the compound inhibits the reaction [Acrylamide results in increased expression of IL1B protein] (PMID 31073625, 32014472)
- the compound inhibits the reaction [Acrylamide results in increased expression of IL1B protein modified form] (PMID 32014472)
- the compound inhibits the reaction [Aluminum Chloride results in increased expression of IL1B protein] (PMID 36354081)
- the compound inhibits the reaction [bosutinib results in increased secretion of IL1B protein] (PMID 39134127)
- the compound inhibits the reaction [Coal Ash results in increased secretion of IL1B protein] (PMID 38000727)
- the compound inhibits the reaction [cyanoginosin LR results in increased secretion of IL1B protein] (PMID 33078829, 34416350)
- the compound inhibits the reaction [Imatinib Mesylate results in increased secretion of IL1B protein] (PMID 39134127)
- the compound inhibits the reaction [Isoflurane results in increased expression of IL1B protein] (PMID 35187972)
- the compound inhibits the reaction [LCN2 protein promotes the reaction [cyanoginosin LR results in increased secretion of IL1B protein]] (PMID 34416350)
- the compound inhibits the reaction [[lead acetate results in increased abundance of Lead] which results in increased expression of and results in increased secretion of IL1B protein] (PMID 36308466)
- the compound inhibits the reaction [[lipopolysaccharide, E coli O55-B5 co-treated with Adenosine Triphosphate] results in increased secretion of IL1B protein] (PMID 29378952)
- the compound inhibits the reaction [[lipopolysaccharide, Escherichia coli O111 B4 co-treated with Adenosine Triphosphate] results in increased secretion of IL1B protein] (PMID 32721574)
- the compound inhibits the reaction [[Lipopolysaccharides co-treated with Adenosine Triphosphate] results in increased expression of and results in increased secretion of IL1B protein] (PMID 36088791)
- the compound inhibits the reaction [[Lipopolysaccharides co-treated with bavachinin] results in increased expression of IL1B protein] (PMID 38969277)
- the compound inhibits the reaction [[Lipopolysaccharides results in increased susceptibility to bavachinin] which results in increased expression of IL1B protein] (PMID 38969277)
- the compound inhibits the reaction [Particulate Matter results in increased expression of and results in increased cleavage of IL1B protein] (PMID 32996690)
- the compound inhibits the reaction [Particulate Matter results in increased expression of IL1B mRNA] (PMID 32996690)
- the compound inhibits the reaction [Particulate Matter results in increased expression of IL1B protein] (PMID 32996690)
- the compound inhibits the reaction [ponatinib results in increased secretion of IL1B protein] (PMID 39134127)
- the compound inhibits the reaction [Toluene 2,4-Diisocyanate results in increased expression of IL1B protein] (PMID 31070765)
- the compound inhibits the reaction [Coal Ash results in increased secretion of IL6 protein] (PMID 38000727)
- the compound inhibits the reaction [[lead acetate results in increased abundance of Lead] which results in increased expression of and results in increased secretion of IL6 protein] (PMID 36308466)
- the compound inhibits the reaction [Particulate Matter results in increased expression of IL6 mRNA] (PMID 32996690)
- the compound inhibits the reaction [Particulate Matter results in increased expression of IL6 protein] (PMID 32996690)
- the compound inhibits the reaction [[cyanoginosin LR co-treated with LCN2 protein] results in decreased expression of TJP1 protein] (PMID 34416350)
- the compound inhibits the reaction [Acrylamide results in increased expression of NLRP3 protein] (PMID 31073625, 32014472)
- the compound inhibits the reaction [Aluminum Chloride results in increased expression of NLRP3 protein] (PMID 36354081)
- the compound inhibits the reaction [bosutinib results in increased expression of NLRP3 mRNA] (PMID 39134127)
- the compound inhibits the reaction [bosutinib results in increased expression of NLRP3 protein] (PMID 39134127)
- the compound inhibits the reaction [Imatinib Mesylate results in increased expression of NLRP3 mRNA] (PMID 39134127)
- the compound inhibits the reaction [Imatinib Mesylate results in increased expression of NLRP3 protein] (PMID 39134127)
- the compound inhibits the reaction [Isoflurane results in increased expression of NLRP3 protein] (PMID 35187972)
- the compound inhibits the reaction [Particulate Matter results in increased expression of NLRP3 protein] (PMID 32996690)
- the compound inhibits the reaction [ponatinib results in increased expression of NLRP3 mRNA] (PMID 39134127)
- the compound inhibits the reaction [ponatinib results in increased expression of NLRP3 protein] (PMID 39134127)
- the compound inhibits the reaction [Toluene 2,4-Diisocyanate results in increased activity of NLRP3 protein] (PMID 31070765)
- the compound inhibits the reaction [Acrylamide results in increased expression of PYCARD protein] (PMID 32014472)
- the compound inhibits the reaction [Isoflurane results in increased expression of PYCARD protein] (PMID 35187972)
- the compound inhibits the reaction [[lipopolysaccharide, Escherichia coli O111 B4 co-treated with Adenosine Triphosphate] results in increased expression of PYCARD protein] (PMID 32721574)
- the compound inhibits the reaction [Particulate Matter results in increased expression of PYCARD protein] (PMID 32996690)
- [cyanoginosin LR co-treated with the compound] results in increased expression of TJP1 protein (PMID 34416350)
- the compound inhibits the reaction [Coal Ash results in increased secretion of TNF protein] (PMID 38000727)
- the compound inhibits the reaction [[lead acetate results in increased abundance of Lead] which results in increased expression of and results in increased secretion of TNF protein] (PMID 36308466)
- the compound inhibits the reaction [[Lipopolysaccharides co-treated with bavachinin] results in increased expression of TNF protein] (PMID 38969277)
- the compound inhibits the reaction [Particulate Matter results in increased expression of TNF mRNA] (PMID 32996690)
- the compound inhibits the reaction [Particulate Matter results in increased expression of TNF protein] (PMID 32996690)

Effects on cell and tissue processes:
- the compound inhibits the reaction [ponatinib results in decreased cellular metabolic process], in Liver, Cell Line, Transformed (PMID 39134127)
- the compound inhibits the reaction [Particulate Matter results in increased inflammatory response], in Lung (PMID 32996690)
- the compound inhibits the reaction [[bosutinib results in decreased membrane organization] which results in increased lactate dehydrogenase activity], in Liver, Cell Line, Transformed, Extracellular Fluid (PMID 39134127)
- the compound inhibits the reaction [[Imatinib Mesylate results in decreased membrane organization] which results in increased lactate dehydrogenase activity], in Liver, Cell Line, Transformed, Extracellular Fluid (PMID 39134127)
- the compound inhibits the reaction [[ponatinib results in decreased membrane organization] which results in increased lactate dehydrogenase activity], in Liver, Cell Line, Transformed, Extracellular Fluid (PMID 39134127)
- the compound inhibits the reaction [[lead acetate results in increased abundance of Lead] which results in decreased learning] (PMID 36308466)
- the compound inhibits the reaction [[Lipopolysaccharides co-treated with bavachinin] results in increased leukocyte migration involved in inflammatory response], in Liver (PMID 38969277)
- the compound inhibits the reaction [[Lipopolysaccharides co-treated with bavachinin] results in increased necrotic cell death], in Liver (PMID 38969277)
- the compound inhibits the reaction [Acrylamide results in increased negative regulation of cell population proliferation], in Microglia, Cell Line, Transformed (PMID 32014472)
- the compound inhibits the reaction [Acrylamide results in increased negative regulation of multicellular organism growth], in Body Regions (PMID 32014472)
- the compound inhibits the reaction [[lead acetate results in increased abundance of Lead] which results in increased neuron death], in CA3 Region, Hippocampal (PMID 36308466)
- the compound inhibits the reaction [Acrylamide results in increased positive regulation of apoptotic DNA fragmentation], in Cerebellum (PMID 32014472)
- the compound inhibits the reaction [Toluene 2,4-Diisocyanate results in increased positive regulation of cytokine production involved in inflammatory response], in Lung (PMID 31070765)
- the compound inhibits the reaction [[Lipopolysaccharides co-treated with Adenosine Triphosphate] results in increased positive regulation of macrophage migration], in Macrophages, Peritoneal, Cells, Cultured (PMID 36088791)
- the compound inhibits the reaction [Acrylamide results in increased positive regulation of neuron death], in Cerebellum, Purkinje Cells (PMID 32014472)
- the compound inhibits the reaction [Acrylamide results in increased positive regulation of NLRP3 inflammasome complex assembly], in Microglia, Cell Line, Transformed (PMID 32014472)
- the compound inhibits the reaction [Acrylamide results in increased positive regulation of NLRP3 inflammasome complex assembly], in Cerebellum (PMID 32014472)
- the compound inhibits the reaction [[Lipopolysaccharides co-treated with Adenosine Triphosphate] results in increased positive regulation of NLRP3 inflammasome complex assembly], in Macrophages, Peritoneal, Cells, Cultured (PMID 36088791)
- the compound inhibits the reaction [Toluene 2,4-Diisocyanate results in increased positive regulation of T-helper 17 type immune response], in Lung, Th17 Cells (PMID 31070765)
- the compound inhibits the reaction [Toluene 2,4-Diisocyanate results in increased positive regulation of T-helper 2 cell cytokine production], in Lung, Th2 Cells (PMID 31070765)

Compound: N-(1,2,3,5,6,7-hexahydro-S-indacen-4-ylcarbamoyl)-4-(2-hydroxy-2-propanyl)-2-furansulfonamide (MeSH C000597426)
